Mroh4 (MGI:MGI:1916689)
Organism: Mus musculus
Type: Gene Ontology causal activity model

Annotated activities:
- Mroh4 has no recorded biological process [no data found: GO_REF:0000015]
- Mroh4 has no recorded molecular function [no data found: GO_REF:0000015]
Other statements:
- Mroh4 (located in Golgi apparatus (part of testis)) [direct assay: PMID 17662146]